Targeting cancer by binding iron: Dissecting cellular signaling pathways
Targeting cancer by binding iron: Dissecting cellular signaling pathways. Goldie Y.L. Lui, et al. Oncotarget. 2015 Aug 7;6(22):18748-18779. PMC4662454, F5

Non-canonical activation of TGF-β signaling promotes tumor progression, EMT and metastasis via SMAD, MAPK and PI3K/AKT pathways that up-regulate mesenchymal-associated transcription factors (e.g., Snail, Slug, Twist and ZEB) and repress E-cadherin expression. The Wnt signaling pathway also regulates EMT through its inhibition of GSK3β-mediated degradation of β-catenin, Snail and Slug. TGF-β can also activate Rho/ROCK/MLC signaling to drive dynamic actin reorganization required for metastasis. Iron chelators have been demonstrated to inhibit the EMT and metastasis by maintaining expression of E-cadherin and β-catenin at cell membranes, and may also mediate these effects through regulation of other upstream cascades (see text for more details). Molecules negatively regulated by iron chelators are indicated by red boxes, and those positively regulated are indicated by green boxes. Solid boxes indicate direct evidence for modulation by iron chelators, while dashed boxes indicate potential indirect modulation, e.g., through chelator-mediated up-regulation of NDRG1.

Possible Homo sapiens genes, matched automatically to the figure's text: LRP6, CDH1, CTNNB1, GSK3B, SMAD3, SMAD2, RHOA, APC, SMAD4, CDH2, ZEB1
